MNXR115954: GST-RXN.c

Reaction: 2,4-dinitrophenyl-S-glutathione + H(+) + chloride = 1-chloro-2,4-dinitrobenzene + glutathione
Mass and charge balanced.
Compounds:
- 2,4-dinitrophenyl-S-glutathione (MNXM1101886; chebi:133977), C16H18N5O10S, charge -1, SMILES [NH3+][C@@H](CCC(=O)N[C@@H](CSC1=C([N+](=O)[O-])C=C([N+](=O)[O-])C=C1)C(=O)NCC(=O)[O-])C(=O)[O-]
- H(+) (MNXM1; mnx:PROTON), H, charge 1, SMILES [H+]
- chloride (MNXM735978; chebi:17996), Cl, charge -1, SMILES [Cl-]
- 1-chloro-2,4-dinitrobenzene (MNXM1398; chebi:34718), C6H3ClN2O4, charge 0, SMILES O=[N+]([O-])C1=CC=C(Cl)C([N+](=O)[O-])=C1
- glutathione (MNXM490899; chebi:57925), C10H16N3O6S, charge -1, SMILES [NH3+][C@@H](CCC(=O)N[C@@H](CS)C(=O)NCC(=O)[O-])C(=O)[O-]
EC numbers: 2.5.1.18 (glutathione transferase)

The same reaction in each source database:
- MetaCyc GST-RXN: 1-chloro-2,4-dinitrobenzene + glutathione => H+ + 2,4-dinitrophenyl-S-glutathione + chloride
- Rhea 51220: 1-chloro-2,4-dinitrobenzene + glutathione = 2,4-dinitrophenyl-S-glutathione + chloride + H(+)
- SABIO-RK 6622: Reduced glutathione + 1-Chloro-2,4-dinitrobenzene = HCl + S-(2,4-Dinitrophenyl)glutathione
- ModelSEED rxn19877 (GST-RXN.c): GSH + Dinitrochlorobenzene = H+ + Cl- + S-(2,4-Dinitrophenyl)glutathione
- ModelSEED rxn27923 (GST-RXN.m): GSH + Dinitrochlorobenzene = H+ + Cl- + S-(2,4-Dinitrophenyl)glutathione
- ModelSEED rxn38139 (GST-RXN.d): GSH + Dinitrochlorobenzene = H+ + Cl- + S-(2,4-Dinitrophenyl)glutathione
- ModelSEED rxn38140 (GST-RXN.e): GSH + Dinitrochlorobenzene = H+ + Cl- + S-(2,4-Dinitrophenyl)glutathione
